EC 2.7.1.89: thiamine kinase (BRENDA)
Reaction: ATP + thiamine = ADP + thiamine phosphate
Class: Transferases > Transferring phosphorus-containing groups > Phosphotransferases with an alcohol group as acceptor
Synonyms: ATP:thiamin phosphotransferase, kinase, thiamin (phosphorylating), thiamin kinase, thiamin kinase (phosphorylating), thiamin phosphokinase, ThiK, YcfN
BRENDA pathways: vitamin B1 metabolism
KEGG pathways: Thiamine metabolism
MetaCyc pathways: thiamine diphosphate salvage I

Iwashima, A.; Nishino, H.; Nose, Y. Conversion of thiamine to thiamine monophosphate by cell-free extracts of Escherichia coli (1972), Biochim. Biophys. Acta, 258, 333-336.
Organisms: Escherichia coli
Protein: K12
Natural substrates and products: ATP + thiamine -> ADP + thiamine monophosphate
Metals and ions: K+ (marked stimulation); Mg2+ (absolute requirement); NH4+ (marked stimulation)
Activators (+): ATP (dependent on the presence of)
KM: 0.0028 mM for thiamine (at 37°C, pH 7.5)
Localisation: soluble (in the soluble fraction)
pH optimum: 7.5 (assay at)
Temperature optimum: 37 °C (assay at)
Purification: partial

Otte, M.M.; Woodson, J.D.; Escalante-Semerena, J.C. The thiamine kinase (YcfN) enzyme plays a minor but significant role in cobinamide salvaging in Salmonella enterica (2007), J. Bacteriol., 189, 7310-7315.
Organisms: Salmonella enterica
Substrates and products: ATP + adenosylcobinamide -> ADP + adenosylcobinamide monophosphate; ATP + thiamine -> ADP + thiamine monophosphate
Cofactors: ATP
Molecular weight: 34000 Da (SDS-PAGE, His-tagged enzyme)
Cloning: expressed in Escherichia coli
Names used: YcfN (the enzyme has also ATP:adenosylcobinamide kinase activity)

Luense, C.E.; Scott, F.J.; Suckling, C.J.; Mayer, G. Novel TPP-riboswitch activators bypass metabolic enzyme dependency (2014), Front. Chem., 2, 53.
Organisms: Escherichia coli
Protein: thiK (P75948) (gene thiK)
Natural substrates and products: ATP + thiamine -> ADP + thiamine phosphate; triazolethiamine is likely to be recognized and phosphorylated by endogenous bacterial enzymes, such as ThiK
Cofactors: ATP
Function: malfunction (a thiK deletion strain (DELTAthiK) reveals decreased thiamine sensitivity, since this enzyme is required for the phosphorylation of thiamine to thiamine diphosphate. Deleting the thiamine kinase ThiK abolishes thiamine and triazolethiamine-dependent inhibition of reporter gene expression. The reporter gene expression in the thiK deletion strain is dramatically decreased in the presence of pyrithiamine); metabolism (thiamine is synthesized from two precursors, hydroxymethylpyrimidine diphosphate and hydroxyethylthiazole phosphate, which are produced independently and finally joined to form thiamine phosphate); physiological function (riboswitches are conserved regions within mRNA molecules that bind specific metabolites and regulate gene expression. TPP-riboswitches, which respond to thiamine diophosphate, are involved in the regulation of thiamine metabolism. Thiamine analogues containing a central 1,2,3-triazole group induce repression of thiM-riboswitch dependent gene expression in different Escherichiac coli strains. Triazolethiamine shows concentration-dependent reporter gene repression that is dependent on the presence of thiamine kinase ThiK, whereas the effect of pyrithiamine, a known TPP-riboswitch modulator, is ThiK-independent, overview. ThiK dependency is bypassed by triazolethiamine-derivatives that bear phosphate mimicking and metal-ion chelating moieties)
Variants: construction of a thiK deletion mutant strain, phenotype
Names used: ThiK